Organism: Homo sapiens

Regulation collected from pathway and interaction resources:
- Binding partners, no direction known: TFIP11 [HINT, HuRI, IntAct; PMID 33961781, 32296183]; TPM1 [HINT, HuRI; PMID 33961781]

Intercellular roles and location: intracellular

Target: CFAP184
Identifier: Q2M329
Protein name: Cilia- and flagella-associated protein 184